Pathway: lipoteichoic acid biosynthesis
Organism: Bacillus cereus (strain ATCC 14579 / DSM 31 / CCUG 7414 / JCM 2152 / NBRC 15305 / NCIMB 9373 / NCTC 2599 / NRRL B-3711)

Class: Cell wall biogenesis

Member: D-alanine--D-alanyl carrier protein ligase, gene dltA (BC_1372), UniProt Q81G39, EC 6.2.1.54
  holo-[D-alanyl-carrier protein] + D-alanine + ATP = D-alanyl-[D-alanyl-carrier protein] + AMP + diphosphate [RHEA:55132] PMID:18847223
  Location: Cytoplasm
  Evidence for the pathway: by sequence model
Member: D-alanyl carrier protein, gene dltC (BC_1370), UniProt Q81G41
  Location: Cytoplasm
  Function: Carrier protein involved in the D-alanylation of lipoteichoic acid (LTA). The loading of thioester-linked D-alanine onto DltC is catalyzed by D-alanine--D-alanyl carrier protein ligase DltA. The DltC-carried D-alanyl group is further transferred to cell membrane phosphatidylglycerol (PG) by forming an ester bond, probably catalyzed by DltD. D-alanylation of LTA plays an important role in modulating the properties of the cell wall in Gram-positive bacteria, influencing the net charge of the cell wall.
  Evidence for the pathway: by sequence model
